RHEA:57112: 1-octadecanoyl-2-(9Z,12Z)-octadecadienoyl-sn-glycero-3-phosphocholine + N-(acetyl)-sphing-4-enine = 1-octadecanoyl-N-(acetyl)-sphing-4-enine + 2-(9Z,12Z-octadecadienoyl)-sn-glycero-3-phosphocholine

Participants:
- 1-octadecanoyl-2-(9Z,12Z)-octadecadienoyl-sn-glycero-3-phosphocholine [1-octadecanoyl-2-[(9Z,12Z)-octadecadienoyl]-sn-glycero-3-phosphocholine]: CHEBI:84822; formula C44H84NO8P, charge 0; SMILES CCCCC/C=C\C/C=C\CCCCCCCC(=O)O[C@H](COC(=O)CCCCCCCCCCCCCCCCC)COP(=O)([O-])OCC[N+](C)(C)C
- N-(acetyl)-sphing-4-enine [N-acetylsphingosine]: CHEBI:46979; formula C20H39NO3, charge 0; SMILES CCCCCCCCCCCCC/C=C/[C@@H](O)[C@H](CO)NC(C)=O
- 1-octadecanoyl-N-(acetyl)-sphing-4-enine [1-O-stearoyl-N-acetylsphingosine]: CHEBI:76074; formula C38H73NO4, charge 0; SMILES CCCCCCCCCCCCC/C=C/[C@@H](O)[C@H](COC(=O)CCCCCCCCCCCCCCCCC)NC(C)=O
- 2-(9Z,12Z-octadecadienoyl)-sn-glycero-3-phosphocholine [2-linoleoyl-sn-glycero-3-phosphocholine]: CHEBI:76084; formula C26H50NO7P, charge 0; SMILES CCCCC/C=C\C/C=C\CCCCCCCC(=O)O[C@H](CO)COP(=O)([O-])OCC[N+](C)(C)C
Reaction SMILES (left to right): [H][C@@](COC(=O)CCCCCCCCCCCCCCCCC)(COP(=O)([O-])OCC[N+](C)(C)C)OC(=O)CCCCCCC/C=C\C/C=C\CCCCC.CCCCCCCCCCCCC/C=C/[C@@H](O)[C@H](CO)NC(C)=O>>CCCCCCCCCCCCC/C=C/[C@@H](O)[C@H](COC(=O)CCCCCCCCCCCCCCCCC)NC(C)=O.CCCCC/C=C\C/C=C\CCCCCCCC(=O)O[C@H](CO)COP(=O)([O-])OCC[N+](C)(C)C
Status: approved, chemically balanced.
Specific form of: N-(acetyl)-sphing-4-enine + a 1,2-diacyl-sn-glycero-3-phosphocholine = 1-O-acyl-N-(acetyl)-sphing-4-enine + a 2-acyl-sn-glycero-3-phosphocholine (RHEA:44512)

Literature: PMID:29724779
